# References for The 5'-AMP-activated protein kinase (AMPK) Family (TC 8.A.104)

Ali, M.M., T. Bagratuni, E.L. Davenport, P.R. Nowak, M.C. Silva-Santisteban, A. Hardcastle, C. McAndrews, M.G. Rowlands, G.J. Morgan, W. Aherne, I. Collins, F.E. Davies, and L.H. Pearl. (2011). Structure of the Ire1 autophosphorylation complex and implications for the unfolded protein response. EMBO. J. 30: 894-905.
Bae, D., K.A. Moore, J.M. Mella, S.Y. Hayashi, and J. Hollien. (2019). Degradation of mRNA by IRE1 repositions lysosomes and protects cells from stress. J. Cell Biol. 218: 1118-1127.
Egan, D.F., D.B. Shackelford, M.M. Mihaylova, S. Gelino, R.A. Kohnz, W. Mair, D.S. Vasquez, A. Joshi, D.M. Gwinn, R. Taylor, J.M. Asara, J. Fitzpatrick, A. Dillin, B. Viollet, M. Kundu, M. Hansen, and R.J. Shaw. (2011). Phosphorylation of ULK1 (hATG1) by AMP-activated protein kinase connects energy sensing to mitophagy. Science 331: 456-461.
Enomoto, A., H. Murakami, N. Asai, N. Morone, T. Watanabe, K. Kawai, Y. Murakumo, J. Usukura, K. Kaibuchi, and M. Takahashi. (2005). Akt/PKB regulates actin organization and cell motility via Girdin/APE. Dev Cell 9: 389-402.
Gonsalez, S.R., D.S. Gomes, A.M. de Souza, F.M. Ferrão, Z. Vallotton, V.R. Gogulamudi, J. Lowe, D.E. Casarini, M.C. Prieto, and L.S. Lara. (2023). The Triad Na Activated Na Channel (Nax)-Salt Inducible KINASE (SIK) and (Na + K)-ATPase: Targeting the Villains to Treat Salt Resistant and Sensitive Hypertension. Int J Mol Sci 24:.
Hallows, K.R., G.P. Kobinger, J.M. Wilson, L.A. Witters, and J.K. Foskett. (2003). Physiological modulation of CFTR activity by AMP-activated protein kinase in polarized T84 cells. Am. J. Physiol. Cell Physiol. 284: C1297-1308.
Hu, K., Y. Lai, J. Zhou, C. Hu, S. Guo, H. Zhang, G. Wang, Q. Zhang, X. Gao, Z. Wang, Y. Liu, Q. Feng, H. Yi, Y. Peng, Y. Zhang, X. Wu, H. Cai, and J. Shi. (2025). Aberrant activation of adenine nucleotide translocase 3 promotes progression and chemoresistance in multiple myeloma dependent on PINK1 transport. Int J Biol Sci 21: 233-250.
Jensen, B.C., P. Vaney, J. Flaspohler, I. Coppens, and M. Parsons. (2021). Unusual features and localization of the membrane kinome of Trypanosoma brucei. PLoS One 16: e0258814.
Kane, S., H. Sano, S.C. Liu, J.M. Asara, W.S. Lane, C.C. Garner, and G.E. Lienhard. (2002). A method to identify serine kinase substrates. Akt phosphorylates a novel adipocyte protein with a Rab GTPase-activating protein (GAP) domain. J. Biol. Chem. 277: 22115-22118.
Ko, W., S.R. Jung, K.W. Kim, J.H. Yeon, C.G. Park, J.H. Nam, B. Hille, and B.C. Suh. (2020). Allosteric modulation of alternatively spliced Ca-activated Cl channels TMEM16A by PI(4,5)P and CaMKII. Proc. Natl. Acad. Sci. USA 117: 30787-30798.
Lee, E.E., J. Ma, A. Sacharidou, W. Mi, V.K. Salato, N. Nguyen, Y. Jiang, J.M. Pascual, P.E. North, P.W. Shaul, M. Mettlen, and R.C. Wang. (2015). A Protein Kinase C Phosphorylation Motif in GLUT1 Affects Glucose Transport and is Mutated in GLUT1 Deficiency Syndrome. Mol. Cell 58: 845-853.
Lopez-Escamez, J.A., A. Batuecas-Caletrio, and A. Bisdorff. (2018). Towards personalized medicine in Ménière''s disease. F1000Res 7:.
Mackenzie, R.W. and B.T. Elliott. (2014). Akt/PKB activation and insulin signaling: a novel insulin signaling pathway in the treatment of type 2 diabetes. Diabetes Metab Syndr Obes 7: 55-64.
Makgoo, L., S. Mosebi, and Z. Mbita. (2023). The Role of Death-Associated Protein Kinase-1 in Cell Homeostasis-Related Processes. Genes (Basel) 14:.
McGee, S.L., B.J. van Denderen, K.F. Howlett, J. Mollica, J.D. Schertzer, B.E. Kemp, and M. Hargreaves. (2008). AMP-activated protein kinase regulates GLUT4 transcription by phosphorylating histone deacetylase 5. Diabetes 57: 860-867.
Pastor-Soler, N.M. and K.R. Hallows. (2012). AMP-activated protein kinase regulation of kidney tubular transport. Curr Opin Nephrol Hypertens 21: 523-533.
Proietti Onori, M., B. Koopal, D.B. Everman, J.D. Worthington, J.R. Jones, M.A. Ploeg, E. Mientjes, B.W. van Bon, T. Kleefstra, H. Schulman, S.A. Kushner, S. Küry, Y. Elgersma, and G.M. van Woerden. (2018). The intellectual disability-associated CAMK2G p.Arg292Pro mutation acts as a pathogenic gain-of-function. Hum Mutat 39: 2008-2024.
Rose, A.J., B. Kiens, and E.A. Richter. (2006). Ca2+-calmodulin-dependent protein kinase expression and signalling in skeletal muscle during exercise. J. Physiol. 574: 889-903.
Stephenson, J.R., X. Wang, T.L. Perfitt, W.P. Parrish, B.C. Shonesy, C.R. Marks, D.P. Mortlock, T. Nakagawa, J.S. Sutcliffe, and R.J. Colbran. (2017). A Novel Human Mutation Disrupts Dendritic Morphology and Synaptic Transmission, and Causes ASD-Related Behaviors. J. Neurosci. 37: 2216-2233.
Taha, M., J.N. Houchat, E. Taillebois, and S.H. Thany. (2024). The calcium-calmodulin-dependent protein kinase kinase inhibitor, STO-609, inhibits nicotine-induced currents and intracellular calcium increase in insect neurosecretory cells. J Neurochem 168: 1281-1296.
Takagi, S., T. Onishi, T. Takashima, K. Shibahara, and M. Mori. (2023). Acquired AKT-inhibitor Resistance Is Mediated by ATP-binding Cassette Transporters in Endometrial Carcinoma. Anticancer Res 43: 2501-2507.
Tian, Y., X. Zheng, R. Li, L. Hu, X. Shui, L. Wang, D. Chen, T.H. Lee, and T. Zhang. (2023). Quantitative Proteomic and Phosphoproteomic Analyses Reveal a Role of Death-Associated Protein Kinase 1 in Regulating Hippocampal Synapse. Mol Neurobiol. [Epub: Ahead of Print]
Tran, N.H., S.D. Carter, A. De Mazière, A. Ashkenazi, J. Klumperman, P. Walter, and G.J. Jensen. (2021). The stress-sensing domain of activated IRE1α forms helical filaments in narrow ER membrane tubes. Science 374: 52-57.
Yoshida, H., T. Matsui, A. Yamamoto, T. Okada, and K. Mori. (2001). XBP1 mRNA is induced by ATF6 and spliced by IRE1 in response to ER stress to produce a highly active transcription factor. Cell 107: 881-891.
Zhang, S., Y. Yang, X. Lv, X. Zhou, W. Zhao, L. Meng, H. Xu, S. Zhu, and Y. Wang. (2024). Doxorubicin-Induced Cardiotoxicity Through SIRT1 Loss Potentiates Overproduction of Exosomes in Cardiomyocytes. Int J Mol Sci 25:.